Pathway figure: Impaired Nuclear Nrf2 Translocation Undermines the Oxidative Stress Response in Friedreich Ataxia
Paper: Impaired Nuclear Nrf2 Translocation Undermines the Oxidative Stress Response in Friedreich Ataxia. Vincent Paupe, et al. PLoS One. 2009;4(1):e4253. PMC2617762, F6
Text mining of the figure suggests these Homo sapiens genes: MAF, KEAP1, PGAM5
Text mining of the figure suggests these Mus musculus genes: 106821731, Maf, Keap1, oh, Pgam5

Caption: Under basal conditions, the Nrf2-Keap1 complex, or a sub-pool of it attached to the mitochondrial outer membrane by the PGAM5 protein, is bound to the actin stress filament network of control cells. B. In frataxin-depleted cells, characterized by abnormal iron handling, the actin-Nrf2 signaling pathway is profoundly altered by the need to cope with elevated H2O2 levels. Removing H2O2 with the catalase mimetic Euk134 corrects these alterations. C. Treating control cells with oligomycin or tBHQ results in major oxidative stress that destabilizes the actin-Nrf2-Keap1 complex, leading to Nrf2 release and phosphorylation. Nuclear translocation of Nrf2 results in the recruitment of the co-activator(s) needed for Phase II antioxidant transcription. D. In frataxin-depleted cells, the oxidative insult induced by oligomycin (endogenous) or tBHQ (exogenous) cannot be counterbalanced by the induction of Phase II antioxidants, so that the cells are extremely sensitive to oxidation. Again, Euk134 treatment restores the actin-Nrf2 signaling pathway, allowing transcription of Phase II antioxidants.
